A KEGG ortholog group

Name of this ortholog: ethanolamine utilization protein EutJ
KEGG ortholog K04024
Symbol: eutJ

Genes in model organisms:
Escherichia coli K-12 MG1655: eutJ
